# Coated pit
Organism: Homo sapiens
Source: UniProt location, location

Members (20):
1. ADCY8, AMN, AP2A1, AP2A2, AP2B1, AP2M1, AP2S1, CCDC32, CLTA, CLTB, CLTC, CLTCL1, CUBN, EPS15L1, LRP1, LRP10, LRP12, LRP2, LRP3, SNAP91